A drug

## Properties
Formula: C13H21N3O. HCl
Exact mass: 271.1451
Mol weight: 271.78

## Efficacy
Antiarrhythmic, Sodium channel blocker

## Targets
SCN1A
SCN2A
SCN3A
SCN4A
SCN5A
SCN8A
SCN9A
SCN10A
SCN11A

## Pathways of the targets
Adrenergic signaling in cardiomyocytes (hsa04261)
Dopaminergic synapse (hsa04728)

## Metabolism
Enzyme: NAT
Transporter: SLC22A1, SLC22A2, SLC47A1, SLC47A2

## Class
Cardiovascular agent
DG01653  Antiarrhythmics
DG01652  Class I antiarrhythmic agent
DG01649  Class Ia antiarrhythmic agent
Metabolizing enzyme substrate
DG02928  NAT substrate
Transporter substrate
DG02858  SLC22A1 substrate
DG02854  SLC22A2 substrate
DG02964  SLC47A1 substrate
DG03002  SLC47A2 substrate

This drug is Procainamide hydrochloride (JP19/USP).
KEGG drug D00477
Also called: Procan SR (TN); Procanbid (TN); Pronestyl (TN)

## Classification
Anatomical Therapeutic Chemical (ATC) classification > C CARDIOVASCULAR SYSTEM > C01 CARDIAC THERAPY > C01B ANTIARRHYTHMICS, CLASS I AND III > C01BA Antiarrhythmics, class Ia > C01BA02 Procainamide
USP drug classification > Cardiovascular Agents > Antiarrhythmics > Vaughn Williams-Class I > Procainamide
Therapeutic category of drugs in Japan > 2  Agents affecting individual organs > 21  Cardiovascular agents > 212  Antiarrhythmic agents > 2121  Procainamides
Drug groups > Cardiovascular agent > DG01653  Antiarrhythmics > DG01652  Class I antiarrhythmic agent > DG01649  Class Ia antiarrhythmic agent > DG00193  Procainamide
Drug groups > Metabolizing enzyme substrate > DG02928  NAT substrate > DG00193  Procainamide
Drug groups > Transporter substrate > DG02858  SLC22A1 substrate > DG00193  Procainamide
Drug groups > Transporter substrate > DG02854  SLC22A2 substrate > DG00193  Procainamide
Drug groups > Transporter substrate > DG02964  SLC47A1 substrate > DG00193  Procainamide
Drug groups > Transporter substrate > DG03002  SLC47A2 substrate > DG00193  Procainamide
Drug classes > Cardiovascular agent > DG01653  Antiarrhythmics
Target-based classification of drugs > Ion channels > Voltage-gated ion channels > Sodium channels > SCN1A
Target-based classification of drugs > Ion channels > Voltage-gated ion channels > Sodium channels > SCN2A
Target-based classification of drugs > Ion channels > Voltage-gated ion channels > Sodium channels > SCN3A
Target-based classification of drugs > Ion channels > Voltage-gated ion channels > Sodium channels > SCN4A
Target-based classification of drugs > Ion channels > Voltage-gated ion channels > Sodium channels > SCN5A
Target-based classification of drugs > Ion channels > Voltage-gated ion channels > Sodium channels > SCN8A
Target-based classification of drugs > Ion channels > Voltage-gated ion channels > Sodium channels > SCN9A
Target-based classification of drugs > Ion channels > Voltage-gated ion channels > Sodium channels > SCN10A
Target-based classification of drugs > Ion channels > Voltage-gated ion channels > Sodium channels > SCN11A
Drugs listed in the Japanese Pharmacopoeia > Chemicals
Drug metabolizing enzymes and transporters [br08309.html] > Drug metabolizing enzymes
Drug metabolizing enzymes and transporters [br08309.html] > Drug transporters
Pharmacogenomic biomarkers [br08341.html] > Polymorphisms and mutations affecting drug response

## Comment
Therapeutic category: 2121
ATC code: C01BA02
Chemical structure group: DG00193
Product (DG00193): D00477<JP/US>

## Cross-references
CAS: 614-39-1
PubChem: 7847543
ChEBI: 8429
LigandBox: D00477
NIKKAJI: J300.505D
